MNXR202821: reaction in the MetaNetX namespace

Reaction: 1-O-(1Z-alkenyl)-2-acyl-sn-glycero-3-phosphate (MNXM1107264) + an N-acylethanolamine (MNXM1108253) = N-acyl-1-O-(1Z-alkenyl)-2-acyl-sn-glycero-3-phosphoethanolamine (MNXM742351) + H2O (WATER)
Not balanced or not checked.
Compounds:
- 1-O-(1Z-alkenyl)-2-acyl-sn-glycero-3-phosphate (MNXM1107264; chebi:77284), C6H7O7P*2, charge -2, SMILES [*]/C=C\OC[C@H](COP(=O)([O-])[O-])OC([*])=O
- an N-acylethanolamine (MNXM1108253; chebi:52640), C3H6NO2*, charge 0, SMILES [*]C(=O)NCCO
- N-acyl-1-O-(1Z-alkenyl)-2-acyl-sn-glycero-3-phosphoethanolamine (MNXM742351; chebi:140451), C9H12NO8P*3, charge -1, SMILES [*]/C=C\OC[C@H](COP(=O)([O-])OCCNC([*])=O)OC([*])=O
- H2O (WATER; mnx:WATER), H2O, charge 0, SMILES [H]O[H]

The same reaction in each source database:
- Rhea 78347: N-acyl-1-O-(1Z-alkenyl)-2-acyl-sn-glycero-3-phosphoethanolamine + H2O = 1-O-(1Z-alkenyl)-2-acyl-sn-glycero-3-phosphate + an N-acylethanolamine + H(+)
